Pathway: ubiquinone biosynthesis
Organism: Nematostella vectensis (Starlet sea anemone)

Class: Cofactor biosynthesis

Member: Ubiquinone biosynthesis protein COQ4 homolog, mitochondrial, gene v1g191789, UniProt A7SNR3, EC 4.1.1.130
  a 4-hydroxy-3-methoxy-5-(all-trans-polyprenyl)benzoate + H(+) = a 2-methoxy-6-(all-trans-polyprenyl)phenol + CO2 [RHEA:81179]
  Cofactors: Zn(2+)
  Location: Mitochondrion inner membrane; Peripheral membrane protein; Matrix side
  Evidence for the pathway: by sequence model
